Curated chemical-gene interactions, Comparative Toxicogenomics Database
Organism: Homo sapiens

Interactions in context:
- the compound binds to and results in decreased activity of SMYD2 protein (PMID 21782458)

Compound: AZ 505 (MeSH C568821)
